# miRNA RISC complex
Organism: Drosophila melanogaster
Complex Portal accession: CPX-2733
Also called: miRNA-induced silencing complex

Incorporates one strand of a micro RNA (miRNA) and uses this as a template for recognizing complementary mRNA. Once bound to a complementary strand, it activates RNase and cleaves the RNA.

Gene Ontology: RNA-mediated post-transcriptional gene silencing (GO:0035194); RISC complex (GO:0016442); miRNA binding (GO:0035198); mRNA catabolic process (GO:0006402)

Components:
- AGO1 (UniProt Q32KD4)
- gw (Protein Gawky, UniProt Q8SY33)

Comment: PSI-XML 2.5 interaction id 6132
Evidence: physical interaction evidence used in manual assertion (ECO:0000353); intact:EBI-983851
References: PMID 16815998